MNXR163704: lipid-IVA hydroxyacylhydrolase

Reaction: (3R)-hydroxytetradecanoate (MNXM1105792) + Deacyl-lipid IVA (MNXM814711) = 3 H(+) (MNXM1) + lipid IVA (E. coli) (MNXM731760) + H2O (WATER)
Mass and charge balanced.
Compounds:
- (3R)-hydroxytetradecanoate (MNXM1105792; chebi:85635), C14H27O3, charge -1, SMILES CCCCCCCCCCC[C@@H](O)CC(=O)[O-]
- Deacyl-lipid IVA (MNXM814711; keggC:C21984), C54H104N2O21P2, charge 0, SMILES CCCCCCCCCCC[C@@H](O)CC(=O)N[C@H]1[C@@H](OP(=O)(O)O)O[C@H](CO[C@@H]2O[C@H](CO)[C@@H](OP(=O)(O)O)[C@H](OC(=O)C[C@H](O)CCCCCCCCCCC)[C@H]2NC(=O)C[C@H](O)CCCCCCCCCCC)[C@@H](O)[C@@H]1O
- H(+) (MNXM1; mnx:PROTON), H, charge 1, SMILES [H+]
- lipid IVA (E. coli) (MNXM731760; chebi:58603), C68H126N2O23P2, charge -4, SMILES CCCCCCCCCCC[C@@H](O)CC(=O)N[C@H]1[C@H](OC[C@H]2O[C@H](OP(=O)([O-])[O-])[C@H](NC(=O)C[C@H](O)CCCCCCCCCCC)[C@@H](OC(=O)C[C@H](O)CCCCCCCCCCC)[C@@H]2O)O[C@H](CO)[C@@H](OP(=O)([O-])[O-])[C@@H]1OC(=O)C[C@H](O)CCCCCCCCCCC
- H2O (WATER; mnx:WATER), H2O, charge 0, SMILES [H]O[H]
EC numbers: 3.1.1.-

The same reaction in each source database:
- KEGG R12199 (lipid-IVA hydroxyacylhydrolase): 2,3,2'3'-Tetrakis(3-hydroxytetradecanoyl)-D-glucosaminyl-1,6-beta-D-glucosamine 1,4'-bisphosphate + H2O <=> Deacyl-lipid IVA + (R)-3-Hydroxymyristic acid
